MNXR121277: reaction in the MetaNetX namespace

Reaction: an [RNA]-3'-ribonucleoside-3'-(5'-diphosphoguanosine) + an [RNA 3'-phosphate cyclase]-L-histidine = an [RNA ligase]-Ntau-(5'-guanosyl-phosphono)-L-histidine + H(+) + an [RNA]-3'-ribonucleoside-3'-phosphate
Mass and charge balanced.

The same reaction in each source database:
- MetaCyc RXN-17933: a 5'-guanosyl [RNA 3'-phosphate cyclase]-Ntau-phosphono-L-histidine + an [RNA]-3'-ribonucleoside-3'-phosphate + H+ => an [RNA]-3'-ribonucleoside-3'-(5'-diphosphoguanosine) + an [RNA 3'-phosphate cyclase]-L-histidine
